# 5-Oxoprolinuria (SMP0000143, PW000074)

Organism: Homo sapiens
Category: Metabolite Pathway / Disease

## Description
5-Oxoprolinuria (5-Oxoprolinase deficiency) is a result of a defect in the gamma-glutamyl cycle due to either 5-oxoprolinase or glutathione synthetase deficiency. In the case of glutathione synthetase deficiency, the glycine is not incorporated into gamma-glutamylcysteine. In the case of 5-oxoprolinase, however, pyroglutamic acid accumulates. Symptoms include anemia, mental retardation, metabolic acidosis, respiratory distress and urolithiasis.

## Reactions and transport
1. Transport: Glutathione [Mitochondrion] => Glutathione [Cytoplasm]
2. Hydrogen peroxide + 2 Glutathione => 2 Water + Oxidized glutathione; catalysed by Glutathione peroxidase 1 (GPX1); EC 1.11.1.9; in Cytoplasm
3. Oxidized glutathione + NADPH <=> 2 Glutathione + NADP; catalysed by Glutathione reductase, mitochondrial (GSR); EC 1.8.1.7; in Mitochondrion
4. Glutathione + Bromomethane => S-(methyl)glutathione + Hydrogen bromide; catalysed by Glutathione S-transferase omega-2 (GSTO2); in Cytosol
5. S-(methyl)glutathione + Water => Methyl-S-Cysteinylglycine + L-Glutamic acid; catalysed by Gamma-glutamyltransferase 6 (GGT6); in Cytosol
6. Methyl-S-Cysteinylglycine + Water => Methyl-S-cystein + Glycine; catalysed by Caspase-7 (CASP7), Aminopeptidase N (ANPEP); EC 3.4.11.2; in Cytosol
7. Glycine + Adenosine triphosphate + γ-Glutamylcysteine => Adenosine diphosphate + Phosphoric acid + Glutathione; catalysed by Glutathione synthetase (GSS); EC 6.3.2.3; in Cytoplasm
8. Glutathione + L-amino acid => Cysteinylglycine + (5-L-Glutamyl)-L-amino acid; catalysed by Gamma-glutamyltransferase 6 (GGT6); in Cell Membrane
9. (5-L-Glutamyl)-L-amino acid => L-amino acid + Pyroglutamic acid; catalysed by Gamma-glutamylcyclotransferase (GGCT); EC 2.3.2.4; in Cytosol
10. Adenosine triphosphate + Pyroglutamic acid + 2 Water => Adenosine diphosphate + Phosphoric acid + L-Glutamic acid; catalysed by 5-oxoprolinase (OPLAH); EC 3.5.2.9; in Cytosol
11. Cysteinylglycine + Water => L-Cysteine + Glycine; catalysed by Aminopeptidase N (ANPEP), Caspase-7 (CASP7); EC 3.4.11.2; in Cytosol
12. L-Cysteine + Adenosine triphosphate + L-Glutamic acid => Adenosine diphosphate + Phosphoric acid + γ-Glutamylcysteine; catalysed by Glutamate--cysteine ligase (GCLM, GCLC); EC 6.3.2.2; in Cytosol
13. γ-Glutamylcysteine => L-Cysteine + Pyroglutamic acid; catalysed by Gamma-glutamylcyclotransferase (GGCT); EC 2.3.2.4; in Cytosol

## Linked pathways
Cysteine Metabolism (SMP0000013) via L-Cysteine; Taurine and Hypotaurine Metabolism (SMP0000021) via L-Cysteine; Glutamate Metabolism (SMP0000072) via L-Glutamic acid

## Proteins
Caspase-7 (CASP7, P55210); Glutathione synthetase (GSS, P48637); 5-oxoprolinase (OPLAH, O14841); Gamma-glutamyltransferase 6 (GGT6, Q6P531); Glutamate--cysteine ligase regulatory subunit (GCLM, P48507); Glutamate--cysteine ligase catalytic subunit (GCLC, P48506); Gamma-glutamylcyclotransferase (GGCT, O75223); Aminopeptidase N (ANPEP, P15144); Glutathione reductase, mitochondrial (GSR, P00390); Glutathione S-transferase omega-2 (GSTO2, Q9H4Y5); Glutathione peroxidase 1 (GPX1, P07203)

## Metabolites
(5-L-Glutamyl)-L-amino acid; Adenosine diphosphate; Adenosine triphosphate; Bromomethane; Cysteinylglycine; Glutathione; Glycine; Hydrogen bromide; Hydrogen peroxide; L-Cysteine; L-Glutamic acid; L-amino acid; Methyl-S-Cysteinylglycine; Methyl-S-cystein; NADP; NADPH; Oxidized glutathione; Phosphoric acid; Pyroglutamic acid; S-(methyl)glutathione; Water; γ-Glutamylcysteine

## References
PMID 1770788, PMID 15717202, PMID 874680, PMID 15990954, PMID 4514988, PMID 22995213, PMID 9875551, PMID 3890714, PMID 18796312, PMID 3053703, PMID 23206830, PMID 7646467, PMID 19672693, PMID 14702039